Organism: Neisseria meningitidis serogroup B (strain ATCC BAA-335 / MC58)

Sub-pathway: protoheme from protoporphyrin-IX
Step 1 of 1: Ferrochelatase, gene hemH (NMB0718), UniProt Q9K097, EC 4.98.1.1
  heme b + 2 H(+) = protoporphyrin IX + Fe(2+) [RHEA:22584]
  Location: Cytoplasm
  Evidence for the pathway: by sequence model

Pathway: protoheme biosynthesis (porphyrin-containing compound metabolism) in Neisseria meningitidis serogroup B (strain ATCC BAA-335 / MC58).
